MOS (Mos proto-oncogene, serine/threonine kinase)
Mus musculus, Phospho.ELM

Substrates and sites (1):
- Mos (Mos proto-oncogene, serine/threonine kinase): S72 LSPSVDSRSCSIPLVAPRKAG; S279 KLQVLRCRQASPHHIGGTYTH; PMID 8622681
